L-leucine biosynthesis in Flavobacterium johnsoniae (strain ATCC 17061 / DSM 2064 / JCM 8514 / BCRC 14874 / CCUG 350202 / NBRC 14942 / NCIMB 11054 / UW101) (Cytophaga johnsonae)

Class: Amino-acid biosynthesis

Sub-pathway: L-leucine from 3-methyl-2-oxobutanoate
Step 2 of 4: 3-isopropylmalate dehydratase large subunit, gene leuC (Fjoh_1307), UniProt A5FKC6, EC 4.2.1.33
  (2R,3S)-3-isopropylmalate = (2S)-2-isopropylmalate [RHEA:32287]
  Cofactors: [4Fe-4S] cluster
  Function: Catalyzes the isomerization between 2-isopropylmalate and 3-isopropylmalate, via the formation of 2-isopropylmaleate.
  Evidence for the pathway: by sequence model
